NME6 (Homo sapiens): relations recorded in Comparative Toxicogenomics Database

NME6 is affected by FR900359 [PMID 37730182]; Resveratrol [PMID 23557933]; acetylsalicylic acid [PMID 15456535]; aflatoxin B1 [PMID 27153756]; benzo[a]pyrene [PMID 27901495]; copper(II) sulfate [PMID 19549813]; cyclosporin A [PMID 19770486, 20106945]; hydrogen peroxide [PMID 21179406]; paracetamol [PMID 21420995, 33387578]; selenomethionine [PMID 18444160]; urethane [PMID 28818685]; valproic acid [PMID 25979313, 29154799].